Efaproxiral (USAN/INN)
KEGG drug D03961

[Properties]
  Formula: C20H23NO4
  Exact mass: 341.1627
  Mol weight: 341.40

[Efficacy]
  Radiosensitizer

[Interactions]
  DDI search

[Classification]
  Anatomical Therapeutic Chemical (ATC) classification > L ANTINEOPLASTIC AND IMMUNOMODULATING AGENTS > L01 ANTINEOPLASTIC AGENTS > L01X OTHER ANTINEOPLASTIC AGENTS > L01XD Sensitizers used in photodynamic/radiation therapy > L01XD06 Efaproxiral

[Comment]
  Enhancement of radiation therapy (synthetic allosteric modifier of hemoglobin)
  ATC code: L01XD06
  Chemical structure group: DG00709

[Cross-references]
  CAS: 131179-95-8
  PubChem: 47205947
  PDB-CCD: RQ3[PDBj]
  LigandBox: D03961
